Organism: Arabidopsis thaliana
Source: AraCyc 15.0

Reactions in order:
1. S-adenosyl-L-methionine + indole-3-acetate => methyl (indol-3-yl)acetate + S-adenosyl-L-homocysteine (EC 2.1.1.278)
   enzyme: indole-3-acetate carboxyl methyltransferase, encoded by AT5G55250.1; Km indole-3-acetate 13 µM; evidence: experimental, PMID 18162595, 16169896, 12897246
   follows step 2
2. methyl (indol-3-yl)acetate + H2O => H+ + indole-3-acetate + methanol (EC 3.1.1.1)
   enzyme: methyl indole-3-acetate methylesterase, encoded by AT1G69240.1, AT3G29770.1; evidence: computational
   enzyme: methyl indole-3-acetate methylesterase, encoded by AT3G10870.1; inhibited by Cu2+, Fe3+, Zn2+, Fe2+; Km methyl (indol-3-yl)acetate 13 µM; evidence: experimental, PMID 18467465

Genes (4): IAMT1, MES15, MES17, MES11

The pathway described above is: methyl indole-3-acetate interconversion

Identifier: PWY-6303
Synonyms: MeIAA interconversion; Methyl IAA biosynthesis
Pathway class: Auxin Biosynthesis; Interconversions
Linked pathways: indole-3-acetate -> indole-3-acetate biosynthesis II
Evidence: experimental
References: PMID 16169896, 18467465

Summary:
Indole-3-acetic acid (IAA) is an abundant form of the potent phytohormone auxin. It affects many aspects of plant growth and development and also participates in responses to biotic and abiotic stimuli [PMID 15749753, 18541211]. IAA can be conjugated to a number of small molecules, including sugars and amino acids and it can be modified with additional functional groups, including a methyl group. All of these additions, including methylation, can affect the biological activity and biochemical properties of this important hormone [PMID 15749753]. 

The biological relevance of methyl IAA (MeIAA) is still under investigation. The addition of a methyl group to IAA converts it from an acid to a nonpolar compound and should enable it to cross membranes more easily. [PMID 18467465]. Some experiments suggest that MeIAA is an inactive form of IAA [PMID 18467465]. On the other hand, several studies have shown that the exogenous application of MeIAA can cause auxin-like phenotypic changes in plants, and, in some cases, the phenotypes are even stronger than when IAA is applied directly [PMID 16169896, 17926040]. Therefore, if MeIAA is inactive, this suggests that plants must have adequate levels of MeIAA methylesterase activity to convert exogenously applied MeIAA to IAA. Endogenous MeIAA, like methyl salicylate [PMID 17916738], may be a transport form of the hormone that is moved from its site of production to a site of auxin activity and then transformed into active IAA by methylesterases [PMID 18467465].

MeIAA is difficult to detect in plants [PMID 16169896, 18467465], and this compound only accumulates at very low levels in Arabidopsis [PMID 18367217] however it has been observed in a number of plant species (catalogued in KNApSAcK). In addition, the phenotypic effects caused by changes the levels of IAMT or MES activity in plants argue that this pathway is important for normal plant growth and development [PMID 16169896, 18467465]. 

Additional work will be needed to clarify the biological role of MeIAA and to identify the taxonomic distribution of this pathway that can reversibly methylate an important regulator of plant growth, development, and environmental response.

Please note: Neither MeIAA nor MeIAA methylesterase activity have been experimentally verified in Populus trichocarpa or Picea glauca even though both have active IAA methyltransferases [PMID 17499822, 19369216]. However, it seems likely that the back reaction occurs. Notably, Populus trichocarpa and other Picea species do have predicted proteins with high similarity to the MeIAA methylesterase from Arabidopsis.
